# Potassium-transporting ATPase A chain (kdpA, b0698, UniProt P03959); also called ATP phosphohydrolase [potassium-transporting] A chain, Potassium-binding and translocating subunit A, Potassium-translocating ATPase A chain

Organism: Escherichia coli K-12 MG1655
Location: Cell inner membrane; Multi-pass membrane protein
General function: Involved in potassium-transporting ATPase activity
Specific function: One of the components of the high-affinity ATP-driven potassium transport (or KDP) system, which catalyzes the hydrolysis of ATP coupled with the exchange of hydrogen and potassium ions

## Reactions
ADP + Phosphate + 4 Hydrogen ion + Heme + Nickel(2+) + Iron chelate + Taurine + Molybdate + Magnesium + Fe3+ + Potassium + Polyamine + vitamin B12 + Sulfate + glycerol-3-phosphate + Phosphonate + D-Maltose <=> Adenosine triphosphate + 3 Hydrogen ion + Water (R00086; PMID 21988831)
Adenosine triphosphate + Water + K(+)(Out) => ADP + Inorganic phosphate + K(+)(In)

## Metabolites
Adenosine triphosphate; ADP; Hydrogen ion; Inorganic phosphate; Phosphate; Potassium; Water

## Gene Ontology
Component: cell part; membrane; plasma membrane
Function: cation transmembrane transporter activity; inorganic cation transmembrane transporter activity; ion transmembrane transporter activity; monovalent inorganic cation transmembrane transporter activity; potassium ion transmembrane transporter activity; potassium-transporting ATPase activity; substrate-specific transmembrane transporter activity; transmembrane transporter activity; transporter activity
Process: cation transport; establishment of localization; ion transport; monovalent inorganic cation transport; potassium ion transport; transport

## References
PMID 9278503, PMID 15919996, PMID 16738553, PMID 6146979, PMID 8905232